Transcription factor: GTF2B (general transcription factor IIB)
Species: Homo sapiens
Database: TRRUST v2
Content: regulatory links found by sentence-based text mining and checked by hand

Targets, direction not stated (1):
- BDKRB1 (bradykinin receptor B1): PMID 15705059
